Reaction catalysed:
- (2E,6E,10E,14E)-geranylfarnesyl diphosphate + H2O = ophiobolin F + diphosphate
Rhea reactions: (2E,6E,10E,14E)-geranylfarnesyl diphosphate + H2O = ophiobolin F + diphosphate (RHEA:41552)
Cofactors recorded on its proteins: Mg(2+) (4)
Pathways recorded on its proteins:
- Secondary metabolite biosynthesis; terpenoid biosynthesis (4)

Swiss-Prot proteins (4 in 4 organisms):
- Aspergillus calidoustus: AcldOS (A0A0U5G0B1)
- Aspergillus clavatus (strain ATCC 1007 / CBS 513.65 / DSM 816 / NCTC 3887 / NRRL 1 / QM 1276 / 107): oblA (A1C8C3)
- Cochliobolus heterostrophus (strain C5 / ATCC 48332 / race O) (Southern corn leaf blight fungus) (Bipolaris maydis): oblA (M2V8C1)
- Emericella variicolor (Aspergillus stellatus): oblA (A0A1V1FVQ6)

This is EC 4.2.3.145, ophiobolin F synthase.
Class: Lyases (EC 4.-.-.-) > Carbon-oxygen lyases (EC 4.2.-.-) > Acting on phosphates (EC 4.2.3.-)
Comments:
- Isolated from the fungus Aspergillus clavatus.
- The product is a sesterterpenoid (C25 terpenoid).
